Bacteriochlorophyll biosynthesis (light-independent) in Methylocella silvestris (strain DSM 15510 / CIP 108128 / LMG 27833 / NCIMB 13906 / BL2)

Class: Porphyrin-containing compound metabolism

Member: Light-independent protochlorophyllide reductase subunit B, gene bchB (Msil_2041), UniProt B8EPX7, EC 1.3.7.7
  chlorophyllide a + oxidized 2[4Fe-4S]-[ferredoxin] + 2 ADP + 2 phosphate = protochlorophyllide a + reduced 2[4Fe-4S]-[ferredoxin] + 2 ATP + 2 H2O [RHEA:28202]
  Cofactors: [4Fe-4S] cluster
  Evidence for the pathway: by sequence model
Member: Light-independent protochlorophyllide reductase iron-sulfur ATP-binding protein, gene bchL (Msil_2039), UniProt B8EPX5, EC 1.3.7.7
  chlorophyllide a + oxidized 2[4Fe-4S]-[ferredoxin] + 2 ADP + 2 phosphate = protochlorophyllide a + reduced 2[4Fe-4S]-[ferredoxin] + 2 ATP + 2 H2O [RHEA:28202]
  Cofactors: [4Fe-4S] cluster
  Evidence for the pathway: by sequence model
